Causal activity model. Organism: Danio rerio.

1. activity of mcu [mutant phenotype: PMID 33424641]
   is causally upstream of or within step 2 (calcium import into the mitochondrion) [mutant phenotype: PMID 33424641]
2. calcium import into the mitochondrion
   is causally upstream of regulation of heart contraction [mutant phenotype: PMID 33424641]
3. activity of mcu [mutant phenotype: PMID 33424641]
   is causally upstream of or within regulation of heart contraction [mutant phenotype: PMID 33424641]

Gene products: mcu

Model: regulation of heart contraction enabled by mcu Drer